Regulon: MalI regulon
Organism: Vibrio fischeri ES114
Source: RegPrecise 3
Regulator type: Transcription factor
Regulation mode: repressor
Size: 3 genes in 2 operons
Method: comparative genomics reconstruction; positions are relative to the first gene's start codon
Biological process: Maltose utilization
Regulator family: LacI
Regulator locus tag: VF_1720
Regulog: MalI - Vibrionales

Regulated operons:
Operon malI
  Sites: ATGGTAAAACGTTTTACCAC at -140 (score 6.1); TAGGTGAAACGTTTTATCAA at -40 (score 6.2)
  malI (VF_1720): Maltose regulon regulatory protein MalI
Operon malX-malY
  Sites: TTGATAAAACGTTTCACCTA at -228 (score 6.2); GTGGTAAAACGTTTTACCAT at -128 (score 6.1)
  malX (VF_1719): PTS system, maltose and glucose-specific IIC component (EC 2.7.1.69) / PTS system, maltose and glucose-specific IIB component (EC 2.7.1.69)
  malY (VF_1718): Cystathionine beta-lyase (EC 4.4.1.8) / Maltose regulon modulator
